EC 1.14.18.1: tyrosinase (BRENDA) (part 16 of 21)
Reaction: 2 L-dopa + O2 = 2 dopaquinone + 2 H2O

Hamann, J.N.; Tuczek, F. New catalytic model systems of tyrosinase: fine tuning of the reactivity with pyrazole-based N-donor ligands (2014), Chem. Commun. (Camb. ), 50, 2298-2300.
Organisms: Streptomyces castaneoglobisporus
Natural substrates and products: L-tyrosine + O2 -> dopaquinone + H2O
Substrates and products: tyrosinase exhibits monophenolase and diphenolase activity
Cofactors: heme
Metals and ions: copper (contains copper)

Kolcuoglu, Y. Purification and comparative characterization of monophenolase and diphenolase activities from a wild edible mushroom (Macrolepiota gracilenta) (2012), Process Biochem., 47, 2449-2454.
Organisms: Macrolepiota gracilenta
Natural substrates and products: L-DOPA + O2 -> dopaquinone + H2O (1% activity compared to 3,4-dihydroxyhydrocinnamic acid); L-tyrosine + O2 -> dopaquinone + H2O (6% activity compared to 3,4-dihydroxyhydrocinnamic acid)
Substrates and products: 3,4-dihydroxyhydrocinnamic acid + O2 -> ? (100% activity); 4-hydroxyphenylpropionic acid + O2 -> ? (85% activity compared to 3,4-dihydroxyhydrocinnamic acid); 4-methylcatechol + O2 -> ? (90% activity compared to 3,4-dihydroxyhydrocinnamic acid); catechol + O2 -> ? (12% activity compared to 3,4-dihydroxyhydrocinnamic acid)
Metals and ions: Ca2+; Mn2+; Ni2+; Zn2+
Inhibitors (-): ascorbic acid; benzoic acid; Hg2+ (Hg2+ causes an inhibition in the range of 13% and 72% at 1 and 10 mM, respectively); L-cysteine; L-phenylalanine; Ni2+ (87% inhibition at 10 mM); Sodium azide; Sodium metabisulfite; Thiourea; Zn2+ (82% inhibition at 10 mM)
IC50: 0.008 mM for Thiourea (monophenolase activity, at pH 7.0 and 40°C); 0.03 mM for ascorbic acid (monophenolase activity, at pH 7.0 and 40°C); 0.06 mM for Sodium metabisulfite (monophenolase activity, at pH 7.0 and 40°C); 0.085 mM for Thiourea (diphenolase activity, at pH 5.0 and 30°C); 0.178 mM for Sodium metabisulfite (diphenolase activity, at pH 5.0 and 30°C); 0.24 mM for L-cysteine (diphenolase activity, at pH 5.0 and 30°C); 0.26 mM for ascorbic acid (diphenolase activity, at pH 5.0 and 30°C); 0.3 mM for L-cysteine (monophenolase activity, at pH 7.0 and 40°C); 0.5 mM for Sodium azide (monophenolase activity, at pH 7.0 and 40°C); 0.9 mM for benzoic acid (monophenolase activity, at pH 7.0 and 40°C); 3.56 mM for L-phenylalanine (diphenolase activity, at pH 5.0 and 30°C); 4.33 mM for benzoic acid (diphenolase activity, at pH 5.0 and 30°C); 13.8 mM for Sodium azide (diphenolase activity, at pH 5.0 and 30°C); 16 mM for L-phenylalanine (monophenolase activity, at pH 7.0 and 40°C)
KM: 0.8 mM for 3,4-dihydroxyhydrocinnamic acid (at pH 7.0 and 22°C); 1 mM for 4-hydroxyphenylpropionic acid (at pH 7.0 and 22°C)
Specific activity: 0.0402 µmol/min/mg (crude extract, at pH 7.0 and 22°C); 2.625 µmol/min/mg (after 65.3fold purification, at pH 7.0 and 22°C)
Subunits: x * 57300, estimated from SDS-PAGE
Molecular weight: 57300 Da (x * 57300, estimated from SDS-PAGE)
pH optimum: 5 (pH optimum for diphenolase activity); 7 (pH optimum for monophenolase activity)
Temperature optimum: 30 °C (temperature optimum for diphenolase activity); 40 °C (temperature optimum for monophenolase activity)
pH stability: 7 (pH 7.0, the enzyme retains the diphenolase activity 80% at 4°C and 40% at 30°C. The enzyme loses diphenolase activity at all pH value sat 30°C after 5 day incubation)
Thermal stability: 30-60 °C (the diphenolase activity is more sensitive to temperatures above 40°C. Monophenolase activity conserves approximately 85% at 50°C. Diphenolase activity maintains its original activity 70% at 30°C at pH 5.0 after 1 day of incubation. The enzyme, for both activities, is completely inactivated at 60°C after 4 h)
Storage: 4°C, pH 5.0/7.0, 5 days, monophenolase/diphenolase activities of the enzyme are conserved approximately 40% and 60%, respectively
Purification: acetone precipitation, Sepharose 4B-L-tyrosine-p-amino benzoic acid affinity column chromatography
Names used: cresolase; monophenol monooxygenase; polyphenol oxidase; PPO

Lai, X.; Soler-Lopez, M.; Ismaya, W.; Wichers, H.; Dijkstra, B. Crystal structure of recombinant tyrosinase-binding protein MtaL at 1.35% resolution (2016), Acta Crystallogr. Sect. F, 72, 244-250 .
Organisms: Agaricus bisporus
Protein: PPO3 (C7FF04)
Natural substrates and products: mushroom tyrosinase-associated lectin-like protein (MtaL) binds to mature Agaricus bisporus tyrosinase in vivo, binding structure analysis, overview. MtaL undergoes conformational changes upo tyrosinase binding, but the general beta-trefoil fold is conserved, it is essential for carbohydrate interaction in other lectin-like proteins
Substrates and products: tyrosinase catalyzes the o-hydroxylation of monophenols to the corresponding o-diphenols and the subsequent conversion of the o-diphenols to the corresponding o-quinones
Metals and ions: Cu2+ (a binuclear copper-containing enzyme)
Function: physiological function (mushroom tyrosinase-associated lectin-like protein (MtaL) binds to mature Agaricus bisporus tyrosinase in vivo, binding structure analysis, overview. MtaL undergoes conformational changes upo tyrosinase binding, but the general beta-trefoil fold is conserved, it is essential for carbohydrate interaction in other lectin-like proteins. o-Quinones are precursors for the synthesis of melanins, which are pigments that play important roles in the survival of organisms)
Subunits: heterotetramer (2 * 43000 + 2 * 14000, SDS-PAGE)
Molecular weight: 120000 Da (gel filtration)
Names used: polyphenol oxidase 3; PPO 3

Kampatsikas, I.; Bijelic, A.; Pretzler, M.; Rompel, A. In crystallo activity tests with latent apple tyrosinase and two mutants reveal the importance of the mutated sites for polyphenol oxidase activity (2017), Acta Crystallogr. Sect. F, 73, 491-499 .
Organisms: Malus domestica
Protein: P43309 (cv. Golden Delicious)
Natural substrates and products: tyrosinases are able to catalyze the ortho-hydroxylation of monophenols to o-diphenols (monophenolase activity, EC 1.14.18.1) coupled with the subsequent two-electron oxidation of o-diphenols to the corresponding o-quinones (diphenolase activity, EC 1.10.3.1). The o-diphenols formed in the hydroxylation step remain in the active centre and are oxidized to the quinonic state. During the TYR mediated hydroxylation and oxidation of one molecule of monophenol, one molecule of dioxygen is reduced to water. Catechol oxidases, EC 1.10.3.1, lack the monophenolase activity and are thus only capable of oxidizing o-diphenols
Substrates and products: 2 L-dopa + O2 -> 2 dopaquinone + 2 H2O; soaking of crystals with a monophenolic (tyramine) and a diphenolic (dopamine) substrate in 50 mM Tris-HCl, pH 7.5, 200 mM NaCl, 20% PEG 3350, 20-25% PEG 1500, using SDS as an activator in order to perform in crystallo activity tests; tyramine + O2 -> 4-(2-aminoethyl)cyclohexa-3,5-diene-1,2-dione + H2O
Metals and ions: Cu2+ (a copper-containing enzyme, two Cu2+ ions CuA and CuB, copper domain structure with the conserved histidines coordinating CuA (His86, His107 and His116) and CuB (His238, His242 and His272) and the positions of the mutated residues, namely the two activity controllers alanine (Ala239) and leucine (Leu243), the water keeper glutamic acid (Glu234) and the gatekeeper phenylalanine (Phe259), overview)
Function: enzyme active domain structure, modeling, overview
Localisation: chloroplast
Source tissue: leaf
Variants: A239T (site-directed mutagenesis, mutation of an activity controller residue); E234A (site-directed mutagenesis, mutation of the water-keeper residue); F259A (site-directed mutagenesis, mutation of the gatekeeper residue); L243R (site-directed mutagenesis, mutation of an activity controller residue)
Subunits: x * 56400, latent enzyme form, SDS-PAGE
Crystal structure: purified recombinant wild-type enzyme and mutants A239T and F259A, hanging drop vapour diffusion technique, mixing 0f 0.001 ml of 5-10 mg/ml protein solution with 0.002 ml reservoir solution containing 50 mM Tris-HCl, pH 7.0, 19-21% PEG 3350, at 20°C, 10-15 days, method optimization, X-ray diffraction structure determination and analysis at 1.35, 1.55 and 1.70 A resolution, respectively. Soaking of crystals with a monophenolic (tyramine) and a diphenolic (dopamine) substrate in 50 mM Tris-HCl, pH 7.5, 200 mM NaCl, 20% PEG 3350, 20-25% PEG 1500, using SDS as an activator in order to perform in crystallo activity tests
Cloning: gene MdPPO1, cloned from apple leaves, recombinant expression of GST-tagged wild-type and mutant enzymes in Escherichia coli strain BL21
Purification: recombinant GST-tagged wild-type and mutant enzymes from Escherichia coli strain BL21 by glutathione affinity chromatography, and by GST-tag cleavage through HRV3C protease, followed by another step of glutathione affinity chromatography
Names used: MdPPO1; polyphenol oxidase; PPO; tyr

Liu, D.M.; Yang, J.L.; Ha, W.; Chen, J.; Shi, Y.P. Kinetics and inhibition study of tyrosinase by pressure mediated microanalysis (2017), Anal. Biochem., 525, 54-59 .
Organisms: Agaricus bisporus
Natural substrates and products: 2 L-dopa + O2 -> 2 dopaquinone + 2 H2O
Metals and ions: Cu2+ (a copper-containing enzyme)
Inhibitors (-): kojic acid (mixed-type inhibition, inhibition study of tyrosinase by pressure-mediated (electrophoretically-mediated) microanalysis, method development and validation, overview)
KM: Michaelis-Menten kinetics, kinetic study of tyrosinase by pressure-mediated (electrophoretically-mediated) microanalysis with substrate L-dopa, method development and validation, overview; 1.347 mM for L-Dopa (pH 7.4, 30°C)
Source tissue: commercial preparation
pH optimum: 7.4 (assay at)
Temperature optimum: 30 °C (assay at)
Names used: mushroom tyrosinase

Hu, J.J.; Bai, X.L.; Liu, Y.M.; Liao, X. Functionalized carbon quantum dots with dopamine for tyrosinase activity analysis (2017), Anal. Chim. Acta, 995, 99-105 .
Organisms: Agaricus bisporus
Natural substrates and products: dopamine + O2 -> ?
Substrates and products: dopamine + O2 -> dopamine quinone + H2O; development of a facile fluorescent assay for TYR activity based on dopamine functionalized carbon quantum dots (CQDs-Dopa), method evaluation, overview. Dopamine (Dopa) is covalently bound to CQDs through a simple one-pot hydrothermal method, and the prepared CQDs-Dopa exhibits a fluorescence emission at 499 nm under exciting wavelength at 310 nm with a quantum yield of approximately 2.1%. When TYR is mixed with CODs-Dopa, the dopamine moiety in CQDs-Dopa conjugate is oxidized to O-dopaquinone, and an intra-particle photo-induced electron transfer process consequently occurs between CQDs and O-dopaquinone to quench the fluorescence of CQDs-Dopa. TYR activity can be determined based on the fluorescence quenching degree of CQDs-Dopa. The assay covers two broad linear ranges: 44.4-711.1 U/l and 711.1-2925.4 U/l with detection limit of 17.7 U/l. The proposed fluorescent assay is applied to TYR activity measurement in human serum samples and might be useful for TYR activity assays in clinical applications
Function: physiological function (tyrosinase (TYR) is a key enzyme in melanin biosynthesis and its activity is an important biomarker for dermatological disorders, such as vitiligo, melanoma and actinic damages)
Source tissue: commercial preparation
pH optimum: 7.2 (assay at)
Temperature optimum: 30 °C (assay at)
Names used: mushroom tyrosine; tyr

Bijelic, A.; Pretzler, M.; Molitor, C.; Zekiri, F.; Rompel, A. The structure of a plant tyrosinase from walnut leaves reveals the importance of substrate-guiding residues for enzymatic specificity (2015), Angew. Chem. Int. Ed. Engl., 54, 14677-14680 .
Organisms: Juglans regia
Reaction and mechanism: 2 L-dopa + O2 = 2 dopaquinone + 2 H2O (structure-function relationship analysis and reaction mechanism, overview. The crystal structure reveals that the distinction between mono- and diphenolase activity does not depend on the degree of restriction of the active site, and thus a more important role for amino acid residues located at the entrance to and in the second shell of the active site is proposed)
Natural substrates and products: tyrosinases and catechol oxidases (EC 1.10.3.1) are members of the class of type III copper enzymes. While tyrosinases accept both mono- and o-diphenols as substrates, only the latter substrate is converted by catechol oxidases. The crystal structure reveals that the distinction between mono- and diphenolase activity does not depend on the degree of restriction of the active site, and thus a more important role for amino acid residues located at the entrance to and in the second shell of the active site is proposed
Metals and ions: Cu2+ (a copper-containing enzyme. During the catalytic cycle, the dinuclear copper center passes through three different oxidation states. In the resting met form, the copper atoms (CuII) are bridged by a hydroxide ion or water molecule. The deoxy form represents the reduced (CuI) state, which is converted into the reactive oxy form upon oxygen binding. In the crystal structure, CuA exhibits an intermediate geometry between a distorted tetrahedron and a trigonal bipyramid with one unoccupied coordination site, whereas CuB exhibits an almost perfect tetrahedral geometry with the solvent molecule in apical position)
Function: evolution (tyrosinases and catechol oxidases (EC 1.10.3.1) are members of the class of type III copper enzymes. While tyrosinases accept both mono- and o-diphenols as substrates, only the latter substrate is converted by catechol oxidases. The distinction between mono- and diphenolase activity does not depend on the degree of restriction of the active site, and thus a more important role for amino acid residues located at the entrance to and in the second shell of the active site is proposed); malfunction (silencing of walnut tyrosinase (jrTYR) induces a lesion mimic phenotype in walnut leaves, presumably owing to tyramine-mediated cell death); the enzyme shows monophenolase/diphenolase specificity, structure-function relationship analysis, overview. Enzyme jrTYR contains the well-conserved tyrosinase CXXC motif (C88 A-Y-C91), which has been reported to be crucial for copper uptake. Active site structure analysis; physiological function (tyrosinase catalyzes the reactions that provide the starting material for melanin biosynthesis, namely the ortho-hydroxylation of monophenols to o-diphenols (monophenolase activity, EC 1.14.18.1) and the subsequent oxidation of o-diphenols to the corresponding o-quinones (diphenolase activity, EC 1.10.3.1), which are both coupled to the reduction of molecular oxygen to water. During the catalytic cycle, the dinuclear copper center passes through three different oxidation states. In the resting met form, the copper atoms (CuII) are bridged by a hydroxide ion or water molecule. The deoxy form represents the reduced (CuI) state, which is converted into the reactive oxy form upon oxygen binding)
Source tissue: leaf
Crystal structure: purified enzyme in its resting met form with a Cu-Cu distance of 4.0 A, X-ray diffraction structure determination and analysis
Names used: jrTYR

Agarwal, P.; Singh, J.; Singh, R.P. Molecular cloning and characteristic features of a novel extracellular tyrosinase from Aspergillus niger PA2 (2017), Appl. Biochem. Biotechnol., 182, 1-15 .
Organisms: Aspergillus niger, Aspergillus niger PA2
Protein: A0A140CTD1 (isolated from waste effluents of food industry) [Aspergillus niger, Aspergillus niger PA2]
Natural substrates and products: 2 L-tyrosine + O2 -> 2 L-dopa [Aspergillus niger, Aspergillus niger PA2]; L-tyrosine + O2 -> dopaquinone + H2O [Aspergillus niger, Aspergillus niger PA2]; tyrosinase is a bifunctional enzyme that catalyzes the o-monohydroxylation of monophenols (phenols) to their corresponding o-diphenols (o-cresolase or monophenolase, EC 1.14.18.1) and their subsequent oxidation (catechol oxidase or diphenolase, EC 1.103.1) into reactive o-quinones. Molecular oxygen is used as an electron acceptor, and it is reduced to water in both the reactions. Subsequently, the resulting o-quinones undergo non-enzymatic oxido-reduction reactions with various nucleophilic moieties, producing intermediates which auto-polymerize spontaneously in dark brown pigments. The monophenolase activity is the initial rate-determining reaction in the process [Aspergillus niger, Aspergillus niger PA2]
Substrates and products: tyrosinase catalyzes the conversion of L-tyrosine to L-DOPA and then to dopachrome, which is subsequently polymerized spontaneously to melanin via a series of non-enzymatic reactions [Aspergillus niger, Aspergillus niger PA2]
Metals and ions: Cu2+ (required, activates, copper is an essential constituent of tyrosinase active site. Tyrosinase is a type-3 copper protein with two putative conserved copper-binding sites comprising of six histidines, tyrosinase has a di-copper active site) [Aspergillus niger]
Function: evolution (the primary sequence of Aspergillus niger PA2 tyrosinase has approximately 99% identity with that of Aspergillus niger CBS 513.88, phylogenetic analysis. Tyrosinase belongs to a large group of proteins termed as type-3 copper proteins) [Aspergillus niger]; metabolism (tyrosinase is a key enzyme involved in the melanin biosynthesis) [Aspergillus niger]; tyrosinase has a di-copper active site, homology modeling using crystal structure PDB ID 3W6W as template. The L-tyrosine-binding residues of tyrosinase active site pocket are highly conserved [Aspergillus niger]; physiological function (tyrosinase is a key enzyme involved in the melanin biosynthesis) [Aspergillus niger]
Localisation: extracellular [Aspergillus niger]
Source tissue: extracellular enzyme activity and L-DOPA production are maximal when glucose and peptone are employed as carbon source and nitrogen source, respectively, in the medium, and are enhanced notably when Cu2+ is supplemented [Aspergillus niger]
Subunits: x * 42300, about, sequence calculation [Aspergillus niger]; three-dimensional structure of tyrosinase, homolgy modeling crystal structure PDB ID 3W6W as template, overview [Aspergillus niger]
pI: 4.8 (sequence calculation) [Aspergillus niger]
Cloning: DNA and amino acid sequence determination and analysis, phylogenetic analysis, recombinant expression in Escherichia coli strain DH5alpha [Aspergillus niger]

Jantakee, K.; Tragoolpua, Y. Activities of different types of Thai honey on pathogenic bacteria causing skin diseases, tyrosinase enzyme and generating free radicals (2015), Biol. Res., 48, 4-4 .
Organisms: Agaricus bisporus
Natural substrates and products: 2 L-tyrosine + O2 -> 2 L-dopa; L-tyrosine + O2 -> dopaquinone + H2O
Inhibitors (-): Thai honey (different types of Thai honey on pathogenic bacteria causing skin diseases, tyrosinase enzyme and generating free radicals, antibacterial and antioxidant activities of Thai honey, overview. Honey from longan flower gives the highest activity on multiresistent Staphylococcus aureus (MRSA isolate 49) when compared to the other types of honey, with a minimum inhibitory concentration of 12.5% v/v and minimum bactericidal concentration of 25% v/v. The antioxidant activity of the honey obtained from coffee pollen is the highest with highest level of phenolic and flavonoid compounds. Honey from coffee flower shows inhibition of tyrosinase by 63.46%. The highest activity of tyrosinase inhibition from manuka honey is also very high)
Function: physiological function (tyrosinase has a primary role in the reaction by oxidation of tyrosine to L-3,4-dihydroxyphenylalanine (L-DOPA) and dopaquinone in the biosynthetic pathway of melanin formation)
Source tissue: commercial preparation
Names used: mushroom tyrosinase

Ramsden, C.A.; Riley, P.A. Tyrosinase the four oxidation states of the active site and their relevance to enzymatic activation, oxidation and inactivation (2014), Bioorg. Med. Chem., 22, 2388-2395 .
Organisms: Agaricus bisporus
Natural substrates and products: 2 L-dopa + O2 -> 2 dopaquinone + 2 H2O; tyrosinase exhibits two mechanisms of oxidation: monooxygenase (EC 1.14.18.1) and oxidase (1.10.3.1) activities. The enzyme is characterised by possessing four discrete oxidation states (deoxy-, oxy-, met- and deact-tyrosinase), detailed overview. The enzyme exhibits a lag period when employed in vitro and it is slowly inactivated by catechol substrates and is rapidly inactivated by resorcinols; tyrosine + O2 -> dopaquinone + H2O
Substrates and products: monooxygenation of L-tyrosine gives dopaquinone which undergoes rapid intramolecular cyclization giving cyclodopa. Spontaneous redox exchange with dopaquinone then gives 3,4-dihydroxyphenylalanine (dopa) and dopachrome. Thus, small amounts of monooxygenase activity, initially present, generate dopa from L-tyrosine and this activates more of the met-enzyme. N,N-Dimethyltyramine is oxidized to the corresponding ortho-quinone and undergoes cyclization but is unable to take part in redox exchange, and consequently no activating catechol is formed Rearrangement to a quinomethane prevents formation of an enzymeactivating catechol
Metals and ions: Cu2+ (binding of dioxygen to the two copper atoms (usually identified as CuA and CuB) located in the active site, inuclear copper-binding site of Agaricus bisporus tyrosinase, overview)
Inhibitors (-): the enzyme exhibits a lag period when employed in vitro and it is slowly inactivated by catechol substrates and is rapidly inactivated by resorcinols; tropolone
KM: kinetics measurement and simulation of in vitro kinetics of the tyrosinase reaction
Function: evolution (tyrosinases are widespread in nature and act on a range of substrates); metabolism (the enzyme is involved in the melanin biosynthesis, pathway overview); the inter-relationship of the four discrete oxidation states of tyrosinase, i.e. oxy, deoxy, met, and deact, detailed overview. Native tyrosinase occurs mainly as met-tyrosinase in which a hydroxyl ion is bound to the two copper ions. Phenols bind to met-tyrosinase but are not oxidised by this form of the enzyme. Catechols, however, are oxidised by met-tyrosinase which in the process is reduced to deoxy-tyrosinase in which both coppers are now in the Cu(I) oxidation state. Deoxy-tyrosinase rapidly binds dioxygen to give oxy-tyrosinase in which the two oxygen atoms are held between the copper ions in the active site. Oxy-tyrosinase is the primary oxidising form of the enzyme and oxidises phenols by a monooxygenase mechanism and oxidises catechols by an oxidase mechanism. Thus, in the presence of dioxygen both phenols and catechols are oxidised by oxy-tyrosinase to ortho-quinones by quite separate oxidative cycles. During the catecholic cycle a catechol is occasionally treated as a phenol and oxidised by oxy-tyrosinase by a monooxygenase mechanism leading to the irreversible formation of deact-tyrosinase in which one of the copper atoms is reduced to the Cu(0) state and may diffuse out of the active centre. This minor pathway eventually leads to total inactivation of the enzyme by catechols. Oxy- to deact-tyrosinase conversion is inactivated by catechols and resorcinols; physiological function (tyrosinases are enzymes that exhibit both monooxygenase and oxidase activity and both activities arise from the binding of dioxygen to the two copper atoms (usually identified as CuA and CuB) located in the active site)
Source tissue: commercial preparation
Subunits: tetramer
Crystal structure: crystal structure analysis
Names used: mushroom tyrosinase

Ortiz-Ruiz, C.V.; Berna, J.; Garcia-Molina, M.d.e.l. .M.; Tudela, J.; Tomas, V.; Garcia-Canovas, F. Identification of p-hydroxybenzyl alcohol, tyrosol, phloretin and its derivate phloridzin as tyrosinase substrates (2015), Bioorg. Med. Chem., 23, 3738-3746 .
Organisms: Agaricus bisporus
Reaction and mechanism: 2 L-dopa + O2 = 2 dopaquinone + 2 H2O (mechanism of tyrosinase on monophenols and o-diphenol, overview); L-tyrosine + O2 = dopaquinone + H2O (mechanism of tyrosinase on monophenols and o-diphenol, overview)
Natural substrates and products: 2 L-dopa + O2 -> 2 dopaquinone + 2 H2O; tyrosine + O2 -> dopaquinone + H2O
Substrates and products: 4-hydroxybenzyl alcohol + O2 -> ? (the compound is a substrate and an inhibitor for tyrosinase); phloretin + O2 -> ? (the compound is a substrate and an inhibitor for tyrosinase); phloridzin + O2 -> ? (the compound is a substrate and an inhibitor for tyrosinase); tyrosol + O2 -> ? (the compound is a substrate and an inhibitor for tyrosinase)
Metals and ions: Cu2+ (a copper-containing enzyme)
Inhibitors (-): 4-Hydroxybenzyl alcohol (the compound is a substrate and an inhibitor for tyrosinase, 39% inhibition at 1.5 mM); true inhibitors of tyrosinase diminish the rate of action of the enzyme when it acts on either of its physiological substrates, L-tyrosine (monophenolase activity) or L-dopa (diphenolase activity); phenylacetic acid; phloretin (the compound is a substrate and an inhibitor for tyrosinase, 63% inhibition at 0.2 mM); phloridzin (the compound is a substrate and an inhibitor for tyrosinase, 53% inhibition at 0.15 mM); tyrosol (the compound is a substrate and an inhibitor for tyrosinase, 18% inhibition at 1.5 mM)
Function: physiological function (tyrosinase is a copper-containing enzyme widely distributed in nature, where it catalyses two types of reaction: (a) the ortho-hydroxylation of monophenols (L-tyrosine) to o-diphenols (L-dopa), monophenolase activity, and (b) the oxidation of o-diphenols (L-dopa) to o-quinones (L-dopaquinone), diphenolase activity. Both types of reaction require molecular oxygen as the second substrate of the enzyme. The o-dopaquinone produced from L-tyrosine and L-dopa rapidly evolves to dopachrome)
Source tissue: commercial preparation
Names used: mushroom tyrosinase

Ashraf, Z.; Rafiq, M.; Seo, S.Y.; Babar, M.M.; Zaidi, N.U. Synthesis, kinetic mechanism and docking studies of vanillin derivatives as inhibitors of mushroom tyrosinase (2015), Bioorg. Med. Chem., 23, 5870-5880 .
Organisms: Agaricus bisporus
Natural substrates and products: 2 L-dopa + O2 -> 2 dopaquinone + 2 H2O; tyrosine + O2 -> dopaquinone + H2O
Inhibitors (-): 2-(4-formyl-2-methoxyphenoxy)-2-oxoethyl (2E)-3-(4-chlorophenyl)prop-2-enoate (mixed-type inhibition); 2-(4-formyl-2-methoxyphenoxy)-2-oxoethyl (2E)-3-(4-hydroxyphenyl)prop-2-enoate (reversible, mixed-type inhibition); 2-(4-formyl-2-methoxyphenoxy)-2-oxoethyl 2,4-dihydroxybenzoate (mixed-type inhibition); 2-(4-formyl-2-methoxyphenoxy)-2-oxoethyl 3,4-dihydroxybenzoate; 2-(4-formyl-2-methoxyphenoxy)-2-oxoethyl 3,5-dihydroxybenzoate; 2-(4-formyl-2-methoxyphenoxy)-2-oxoethyl 4-hydroxybenzoate; 4-formyl-2-methoxyphenyl (4-methylpiperazin-1-yl)acetate (reversible, non-competitive inhibition); 4-formyl-2-methoxyphenyl (4-phenylpiperazin-1-yl)acetate; 4-formyl-2-methoxyphenyl chloroacetate; arbutine (clinically used tyrosinase inhibitor); ascorbic acid; glabridin (clinically used tyrosinase inhibitor); kaempferol (clinically used tyrosinase inhibitor); kojic acid (clinically used tyrosinase inhibitor); design, synthesis (by incorporating heterocyclic piperazine ring), and inhibitory activity of vanillin derivatives against tyrosinase, molecular docking analysis using the tyrosinase structure PDB ID 2ZWE, overview; oxyresveratrol (clinically used tyrosinase inhibitor); p-coumaric acid (clinically used tyrosinase inhibitor); Vanillin
Ki: inhibition kinetic analysis, overview; 0.013 mM for 2-(4-formyl-2-methoxyphenoxy)-2-oxoethyl (2E)-3-(4-hydroxyphenyl)prop-2-enoate (pH 6.8, 25°C); 0.041 mM for 2-(4-formyl-2-methoxyphenoxy)-2-oxoethyl (2E)-3-(4-chlorophenyl)prop-2-enoate (pH 6.8, 25°C); 0.06 mM for 4-formyl-2-methoxyphenyl (4-phenylpiperazin-1-yl)acetate (pH 6.8, 25°C); 0.065 mM for 2-(4-formyl-2-methoxyphenoxy)-2-oxoethyl 2,4-dihydroxybenzoate (pH 6.8, 25°C)
IC50: 0.0161 mM for 2-(4-formyl-2-methoxyphenoxy)-2-oxoethyl (2E)-3-(4-hydroxyphenyl)prop-2-enoate (pH 6.8, 25°C); 0.0216 mM for 4-formyl-2-methoxyphenyl (4-methylpiperazin-1-yl)acetate (pH 6.8, 25°C); 0.0309 mM for 2-(4-formyl-2-methoxyphenoxy)-2-oxoethyl (2E)-3-(4-chlorophenyl)prop-2-enoate (pH 6.8, 25°C); 0.0426 mM for 2-(4-formyl-2-methoxyphenoxy)-2-oxoethyl 2,4-dihydroxybenzoate (pH 6.8, 25°C); 0.0598 mM for 2-(4-formyl-2-methoxyphenoxy)-2-oxoethyl 3,5-dihydroxybenzoate (pH 6.8, 25°C); 0.0789 mM for 4-formyl-2-methoxyphenyl chloroacetate (pH 6.8, 25°C); 0.1014 mM for 4-formyl-2-methoxyphenyl (4-phenylpiperazin-1-yl)acetate (pH 6.8, 25°C); 0.1569 mM for 2-(4-formyl-2-methoxyphenoxy)-2-oxoethyl 3,4-dihydroxybenzoate (pH 6.8, 25°C); 0.2012 mM for 2-(4-formyl-2-methoxyphenoxy)-2-oxoethyl 4-hydroxybenzoate (pH 6.8, 25°C)
Source tissue: commercial preparation
pH optimum: 6.8 (assay at)
Temperature optimum: 25 °C (assay at)
Names used: mushroom tyrosinase

Garcia-Jimenez, A.; Teruel-Puche, J.A.; Berna, J.; Rodriguez-Lopez, J.N.; Tudela, J.; Garcia-Ruiz, P.A.; Garcia-Canovas, F. Characterization of the action of tyrosinase on resorcinols (2016), Bioorg. Med. Chem., 24, 4434-4443 .
Organisms: Agaricus bisporus
Natural substrates and products: 2 L-dopa + O2 -> 2 dopaquinone + 2 H2O; L-tyrosine + O2 -> dopaquinone + H2O
Substrates and products: 2-methylresorcinol + O2 -> ? (acts as enzyme substrate and inhibitor, low activity); 4-ethoxyphenol + O2 -> ?; 4-ethylresorcinol + O2 -> ? (acts as enzyme substrate and inhibitor); 4-methoxyphenol + O2 -> ?; 4-methylresorcinol + O2 -> ? (acts as enzyme substrate and inhibitor); hydroquinone + O2 -> ?; resorcinol and some derivatives, 4-ethylresorcinol, 2-methylresorcinol and 4-methylresorcinol, all act as substrates of tyrosinase if the catalytic cycle is completed with a reductant such as ascorbic acid or an o-diphenol such as 4-tert-butylcatechol. The reaction can also be carried out, adding hydrogen peroxide to the reaction medium. Measurement of the activity of the enzyme after pre-incubation with resorcinol, 4-ethylresorcinol or 4-methylresorcinol points to an apparent loss of activity at short times. If the measurements are extended over longer times, a burst is observed and the enzymatic activity is recovered, demonstrating that these compounds are not suicide substrates of the enzyme. These effects are not observed with 2-methylresorcinol. The docking results indicate that the binding of met-tyrosinase with these resorcinols occurs in the same way, but not with 2-methylresorcinol, due to steric hindrance. The enzyme assays are performed in preenceof ascorbic acid or hydrogen peroxide. Molecular docking simulations and modeling, overview; phenol + O2 -> ?; resorcinol + O2 -> ? (acts as enzyme substrate and inhibitor)
Metals and ions: Cu2+ (a copper-containing enzyme)
Inhibitors (-): 2-Methylresorcinol (acts as enzyme substrate and inhibitor); 4-ethylresorcinol (acts as enzyme substrate and inhibitor); 4-methylresorcinol (acts as enzyme substrate and inhibitor); structural mechanism of resorcinol inhibitors, overview; resorcinol (acts as enzyme substrate and inhibitor)
IC50: 0.0011 mM for 4-methylresorcinol (pH 7.0, 25°C, inhibition of the diphenolase activity of mushroom tyrosinase); 0.0019 mM for 4-ethylresorcinol (pH 7.0, 25°C, inhibition of the monophenolase activity of mushroom tyrosinase); 0.0033 mM for 4-ethylresorcinol (pH 7.0, 25°C, inhibition of the diphenolase activity of mushroom tyrosinase); 0.00931 mM for 4-ethylresorcinol (pH 7.0, 25°C, inhibition of the monophenolase activity of mushroom tyrosinase); 0.652 mM for resorcinol (pH 7.0, 25°C, inhibition of the diphenolase activity of mushroom tyrosinase); 0.717 mM for 2-Methylresorcinol (pH 7.0, 25°C, inhibition of the diphenolase activity of mushroom tyrosinase); 1.125 mM for resorcinol (pH 7.0, 25°C, inhibition of the monophenolase activity of mushroom tyrosinase); 1.415 mM for 2-Methylresorcinol (pH 7.0, 25°C, inhibition of the monophenolase activity of mushroom tyrosinase)
KM: Michaelis-Menten kinetics; 0.08 mM for 4-methoxyphenol (pH 7.0, 25°C); 0.117 mM for 4-ethylresorcinol (pH 7.0, 25°C); 0.17 mM for 4-ethoxyphenol (pH 7.0, 25°C); 0.203 mM for 4-methylresorcinol (pH 7.0, 25°C); 0.21 mM for L-tyrosine (pH 7.0, 25°C); 0.46 mM for resorcinol (pH 7.0, 25°C); 0.7 mM for phenol (pH 7.0, 25°C); 0.92 mM for hydroquinone (pH 7.0, 25°C); 2.7 mM for 2-Methylresorcinol (pH 7.0, 25°C)
kcat: 6 s-1 for 4-ethylresorcinol (pH 7.0, 25°C); 7.73 s-1 for 4-methylresorcinol (pH 7.0, 25°C); 7.9 s-1 for L-tyrosine (pH 7.0, 25°C); 9.94 s-1 for 2-Methylresorcinol (pH 7.0, 25°C); 12.7 s-1 for phenol (pH 7.0, 25°C); 18.34 s-1 for resorcinol (pH 7.0, 25°C); 101.5 s-1 for hydroquinone (pH 7.0, 25°C); 132 s-1 for 4-ethoxyphenol (pH 7.0, 25°C); 184.2 s-1 for 4-methoxyphenol (pH 7.0, 25°C)
kcat/KM: 3.7 mM-1 s-1 for 2-Methylresorcinol (pH 7.0, 25°C); 18.1 mM-1 s-1 for phenol (pH 7.0, 25°C); 37.6 mM-1 s-1 for L-tyrosine (pH 7.0, 25°C); 38.1 mM-1 s-1 for 4-methylresorcinol (pH 7.0, 25°C); 39.9 mM-1 s-1 for resorcinol (pH 7.0, 25°C); 51.3 mM-1 s-1 for 4-ethylresorcinol (pH 7.0, 25°C); 110.3 mM-1 s-1 for hydroquinone (pH 7.0, 25°C); 776.5 mM-1 s-1 for 4-ethoxyphenol (pH 7.0, 25°C); 2300 mM-1 s-1 for 4-methoxyphenol (pH 7.0, 25°C)
Source tissue: commercial preparation
pH optimum: 7 (assay at)
Temperature optimum: 25 °C (assay at)
Names used: mushroom tyrosinase